# tetradecanoyl-[acyl-carrier protein]:malonyl-[acyl-carrier-protein] C-acyltransferase (decarboxylating)
KEGG reaction R04968

Equation
Tetradecanoyl-[acp] + Malonyl-[acyl-carrier protein] <=> 3-Oxohexadecanoyl-[acp] + CO2 + Acyl-carrier protein

Compounds
- CO2 (C00011, CO2)
- Acyl-carrier protein (C00229, HSR)
- Malonyl-[acyl-carrier protein] (C01209, C3H3O3SR)
- Tetradecanoyl-[acp] (C05761, C14H27OSR)
- 3-Oxohexadecanoyl-[acp] (C05762, C16H29O2SR)

Substrate-product pairs
- Acyl-carrier protein / Tetradecanoyl-[acp] (RC00039)
- Tetradecanoyl-[acp] / 3-Oxohexadecanoyl-[acp] (RC02728)
- Malonyl-[acyl-carrier protein] / 3-Oxohexadecanoyl-[acp] (RC02888)

Pathways
- Fatty acid biosynthesis (map00061)
- Metabolic pathways (map01100)
- Fatty acid metabolism (map01212)

Modules
- Fatty acid biosynthesis, elongation (M00083)

Enzymes
- beta-ketoacyl-[acyl-carrier-protein] synthase II (EC 2.3.1.179)
- beta-ketoacyl-[acyl-carrier-protein] synthase I (EC 2.3.1.41)
- fatty-acid synthase system (EC 2.3.1.85)
- fatty-acyl-CoA synthase system (EC 2.3.1.86)
- (EC 2.3.1.-)

Orthologs
- 3-oxoacyl-[acyl-carrier-protein] synthase I (fabB, K00647): E. coli fabB
- fatty acid synthase, animal type (FASN, K00665): human FASN
- fatty acid synthase subunit alpha, fungi type (FAS2, K00667): budding yeast FAS2
- 3-oxoacyl-[acyl-carrier-protein] synthase II (fabF, OXSM, K09458): human OXSM; budding yeast CEM1; Arabidopsis FAB1, AT2G04540, KASI; E. coli fabF
- fatty acid synthase, bacteria type (fas, K11533)

Cross-references
- RHEA: 41903
